Perindopril
Rattus, Comparative Toxicogenomics Database, MeSH D020913

Interactions in context:
- [Perindopril co-treated with pimagedine] inhibits the reaction [Streptozocin results in decreased expression of NPHS1 protein] (PMID 14647892)
- [Perindopril co-treated with pimagedine] inhibits the reaction [Streptozocin results in increased expression of TGFB1 protein] (PMID 14647892)
